A lipid-related gene of Macaca mulatta (LIPID MAPS Proteome Database).

Similarity: Belongs to the nuclear hormone receptor family.
Similarity: Contains nuclear receptor DNA-binding domain.
KEGG pathways: Bile secretion
GO function: sequence-specific DNA binding (IEA); steroid hormone receptor activity (IEA); thyroid hormone receptor activity (IEA); zinc ion binding (IEA)
GO component: nucleus (IEA)
Domains: Nuclear hormone receptor, ligand-binding; Nuclear hormone receptor, ligand-binding, core; Steroid hormone receptor; Thyroid hormone receptor; Zinc finger, NHR/GATA-type; Zinc finger, nuclear hormone receptor-type

The entry described above is NR1H4, nuclear receptor subfamily 1, group H, member 4 (Macaca mulatta).